Automatic matches of the figure's words to Homo sapiens gene names (unchecked): MDM2, TP53, CCND1, RB1, E2F3, CCNE1

Caption: Alterations within the TP53 and RB1/E2F3 pathways in high-grade bladder cancer. (A) Heatmap showing the distribution of TP53 and MDM2 alterations. (B) The RB1 cell cycle regulatory pathway with incidence of mutations and copy number alterations displayed for each gene along with a heatmap showing the co-occurrence of genetic alterations in this pathway. The boxplot (right) depicts the association between an E2F3 expression signature score and alterations within genes involved in the RB1 pathway (“multiple” refers to more than one gene in this pathway altered in the same tumor sample). Those samples harboring E2F3 amplification or amplification of multiple genes within the RB1 pathway display significantly increased E2F3 activity scores compared with tumors lacking amplification of any component of the pathway (labeled as “none”). P values were calculated by t test.
Paper: Prevalence and Co-Occurrence of Actionable Genomic Alterations in High-Grade Bladder Cancer. Gopa Iyer, et al. J Clin Oncol. 2013 Sep 1;31(25):3133-3140. PMC3753703, F3
Pathway figure: Alterations within the TP53 and RB1/E2F3 pathways in high-grade bladder cancer
